# GINS1
Organism: Homo sapiens
Identifier: Q14691
Protein name: DNA replication complex GINS protein PSF1

Regulation collected from pathway and interaction resources:
CEBPB (CCAAT/enhancer-binding protein beta) induces transcription of GINS1 [ExTRI, NTNU.Curated; PMID 22722334]
Transcription factors without a cited paper, each regulates transcription of GINS1: E2F4 [PAZAR, RegNetwork, TRED, DoRothEA confidence A]
hsa-miR-101* targets the mRNA of GINS1 [miRTarBase; PMID 31755218]
Binding partners, no direction known: GINS4 [HINT, IntAct; PMID 17417653, 17545466, 17652513, 21705323, 27592030, 32453425, 33961781, 34694004, 34700328, 37506699, 38413589]

Intercellular roles and location: intracellular